Kinetic measurements of one enzymatic reaction
Also curated for: Escherichia coli EC 2.7.7.77 molybdenum cofactor guanylyltransferase (PMID 21081498).

Reaction: GTP + MobA <-> Enzyme-ligand complex (SABIO-RK)